29 reactions in ModelSEED biochemistry, ordered through shared intermediates.

1. L-Serine + CDPDIACYLGLYCEROL <=> CMP + H+ + L-1-PHOSPHATIDYL-SERINE
  CDP-diacylglycerol:L-serine 3-sn-phosphatidyltransferase, rxn20569; EC 2.7.8.8
2. H+ + L-1-PHOSPHATIDYL-SERINE <=> CO2 + L-1-PHOSPHATIDYL-ETHANOLAMINE
  phosphatidylserine decarboxylase, rxn20567; EC 4.1.1.65
3. CDPDIACYLGLYCEROL + L-1-PHOSPHATIDYL-GLYCEROL <=> CMP + H+ + CARDIOLIPIN
  RXN-8141.c, rxn24650; EC 2.7.8.41
4. H+ + 1-Hexadecanoyl-2-(9Z-octadecenoyl)-sn-glycero-3-phosphoserine => CO2 + 1-Hexadecanoyl-2-(9Z-octadecenoyl)-sn-glycero-3-phosphoethanolamine
  phosphatidylserine decarboxylase, rxn36960; EC 4.1.1.65
5. H+ + 1-16:0-2-18:2-phosphatidylserine => CO2 + 1-16:0-2-18:2-phosphatidylethanolamine
  phosphatidylserine decarboxylase, rxn36961; EC 4.1.1.65
6. H+ + 1-16:0-2-18:3-phosphatidylserine => CO2 + 1-16:0-2-18:3-phosphatidylethanolamine
  phosphatidylserine decarboxylase, rxn36962; EC 4.1.1.65
7. H+ + 1-(9Z-hexadecenoyl)-2-(9Z,12Z,15Z-octadecatrienoyl)-sn-glycero-3-phosphoserine => CO2 + 1-(9Z-hexadecenoyl)-2-(9Z,12Z,15Z-octadecatrienoyl)-sn-glycero-3-phosphoethanolamine
  phosphatidylserine decarboxylase, rxn36963; EC 4.1.1.65
8. H+ + 1-18:0-2-18:1-phosphatidylserine => CO2 + 1-18:0-2-18:1-phosphatidylethanolamine
  phosphatidylserine decarboxylase, rxn36964; EC 4.1.1.65
9. H+ + 1-18:0-2-18:2-phosphatidylserine => CO2 + 1-18:0-2-18:2-phosphatidylethanolamine
  phosphatidylserine decarboxylase, rxn36965; EC 4.1.1.65
10. H+ + 1-18:0-2-18:3-phosphatidylserine => CO2 + 1-18:0-2-18:3-phosphatidylethanolamine
  phosphatidylserine decarboxylase, rxn36966; EC 4.1.1.65
11. H+ + 1-(9Z-octadecenoyl)-2-(9Z,12Z-octadecadienoyl)-sn-glycero-3-phosphoserine => CO2 + 1-(9Z-octadecenoyl)-2-(9Z,12Z-octadecadienoyl)-sn-glycero-3-phosphoethanolamine
  phosphatidylserine decarboxylase, rxn36967; EC 4.1.1.65
12. H+ + 1,2-(9Z,12Z,15Z-octadecatrienoyl)-sn-glycero-3-phosphoserine => CO2 + 1,2-(9Z,12Z,15Z-octadecatrienoyl)-sn-glycero-3-phosphoethanolamine
  phosphatidylserine decarboxylase, rxn36968; EC 4.1.1.65
13. H+ + 1-20:0-2-18:2-phosphatidylserine => CO2 + 1-20:0-2-18:2-phosphatidylethanolamine
  phosphatidylserine decarboxylase, rxn36969; EC 4.1.1.65
14. H+ + 1-(11Z-eicosenoyl)-2-(9Z,12Z-octadecadienoyl)-sn-glycero-3-phosphoserine => CO2 + 1-(11Z-eicosenoyl)-2-(9Z,12Z-octadecadienoyl)-sn-glycero-3-phosphoethanolamine
  phosphatidylserine decarboxylase, rxn36970; EC 4.1.1.65
15. H+ + 1-20:0-2-18:3-phosphatidylserine => CO2 + 1-20:0-2-18:3-phosphatidylethanolamine
  phosphatidylserine decarboxylase, rxn36971; EC 4.1.1.65
16. H+ + 1-(11Z-eicosenoyl)-2-(9Z,12Z,15Z-octadecadienoyl)-sn-glycero-3-phosphoserine => CO2 + 1-(11Z-eicosenoyl)-2-(9Z,12Z,15Z-octadecatrienoyl)-sn-glycero-3-phosphoethanolamine
  phosphatidylserine decarboxylase, rxn36972; EC 4.1.1.65
17. H+ + 1-(11Z,14Z-eicosadienoyl)-2-(9Z,12Z-octadecatrienoyl)-sn-glycero-3-phosphoserine => CO2 + 1-(11Z,14Z-eicosadienoyl)-2-(9Z,12Z-octadecadienoyl)-sn-glycero-3-phosphoethanolamine
  phosphatidylserine decarboxylase, rxn36973; EC 4.1.1.65
18. H+ + 1-(11Z,14Z-eicosadienoyl)-2-(9Z,12Z,15Z-octadecadienoyl)-sn-glycero-3-phosphoserine => CO2 + 1-(11Z,14Z-eicosadienoyl)-2-(9Z,12Z,15Z-octadecatrienoyl)-sn-glycero-3-phosphoethanolamine
  phosphatidylserine decarboxylase, rxn36974; EC 4.1.1.65
19. H+ + 1-(11Z,14Z,17Z-eicosatrienoyl)-2-(9Z,12Z,15Z-octadecadienoyl)-sn-glycero-3-phosphoserine => CO2 + 1-(11Z,14Z,17Z-eicosatrienoyl)-2-(9Z,12Z,15Z-octadecatrienoyl)-sn-glycero-3-phosphoethanolamine
  phosphatidylserine decarboxylase, rxn36975; EC 4.1.1.65
20. H+ + 1-22:0-2-18:3-phosphatidylserine => CO2 + 1-22:0-2-18:3-phosphatidylethanolamine
  phosphatidylserine decarboxylase, rxn36976; EC 4.1.1.65
21. H+ + 1-24:0-2-18:2-phosphatidylserine => CO2 + 1-24:0-2-18:2-phosphatidylethanolamine
  phosphatidylserine decarboxylase, rxn36977; EC 4.1.1.65
22. H+ + 1-24:0-2-18:3-phosphatidylserine => CO2 + 1-24:0-2-18:3-phosphatidylethanolamine
  phosphatidylserine decarboxylase, rxn36978; EC 4.1.1.65
23. H+ + 1-(15Z-tetracosenoyl)-2-(9Z,12Z-octadecadienoyl)-sn-glycero-3-phosphoserine => CO2 + 1-(15Z-tetracosenoyl)-2-(9Z,12Z-octadecadienoyl)-sn-glycero-3-phosphoethanolamine
  phosphatidylserine decarboxylase, rxn36979; EC 4.1.1.65
24. H+ + 1-(15Z-tetracosenoyl)-2-(9Z,12Z,15Z-octadecadienoyl)-sn-glycero-3-phosphoserine => CO2 + 1-(15Z-tetracosenoyl)-2-(9Z,12Z,15Z-octadecatrienoyl)-sn-glycero-3-phosphoethanolamine
  phosphatidylserine decarboxylase, rxn36980; EC 4.1.1.65
25. L-Serine + CDP-1,2-dioctadecanoylglycerol <=> CMP + H+ + phosphatidylserine (dioctadecanoyl, n-C18:0)
  CDP-diacylglycerol:L-serine 3-sn-phosphatidyltransferase, rxn37004; EC 2.7.8.8
26. H+ + phosphatidylserine (dioctadecanoyl, n-C18:0) => CO2 + phosphatidylethanolamine (dioctadecanoyl, n-C18:0)
  phosphatidylserine decarboxylase, rxn36958; EC 4.1.1.65
27. L-Serine + CDP-1,2-dipalmitoylglycerol <=> CMP + H+ + 1,2-dipalmitoyl-phosphatidylserine
  CDP-diacylglycerol:L-serine 3-sn-phosphatidyltransferase, rxn37005; EC 2.7.8.8
28. H+ + 1,2-dipalmitoyl-phosphatidylserine => CO2 + 1,2-dipalmitoyl-phosphatidyl-ethanolamine
  phosphatidylserine decarboxylase, rxn36959; EC 4.1.1.65
29. Aminoethanol + CDPDIACYLGLYCEROL <=> CMP + H+ + L-1-PHOSPHATIDYL-ETHANOLAMINE
  unnamed reaction, rxn48487

These steps belong to the MetaCyc pathway cardiolipin and phosphatidylethanolamine biosynthesis (Xanthomonas).
Classes: Cardiolipin Biosynthesis; Phosphatidylethanolamine Biosynthesis; Phospholipid Biosynthesis; Fatty Acid and Lipid Biosynthesis
Contains: phosphatidylethanolamine biosynthesis I